Acetyl-CoA + Acrylic acid <=> Acetate + Propenoyl-CoA
KEGG reaction R05509

## Equation
Acetyl-CoA + Acrylic acid <=> Acetate + Propenoyl-CoA

## Compounds
  Acetyl-CoA (C00024, C23H38N7O17P3S)
  Acetate (C00033, C2H4O2)
  Acrylic acid (C00511, C3H4O2)
  Propenoyl-CoA (C00894, C24H38N7O17P3S)

## Substrate-product pairs
  Acetyl-CoA / Acetate (RC00012)
  Acrylic acid / Propenoyl-CoA (RC00131)

## Pathways
  Styrene degradation (map00643)
  Microbial metabolism in diverse environments (map01120)

## Enzymes
  glutaconate CoA-transferase (EC 2.8.3.12)

## Orthologs
  glutaconate CoA-transferase, subunit A (gctA, K01039)
  glutaconate CoA-transferase, subunit B (gctB, K01040)

## Comment
  glutaconate CoA-transferase
